ITGA9-ITGB1-ADAM8 complex
Homo sapiens, CORUM

Synonyms: integrin complex
Functions: ossification; protein binding; cell adhesion; osteoclast differentiation
Purification: affinity chromatography technology
Reference: PMID 16995821

Subunits (3):
- ADAM8 (ADAM metallopeptidase domain 8): Disintegrin and metalloproteinase domain-containing protein 8
- ITGB1 (integrin subunit beta 1): Integrin beta-1
- ITGA9 (integrin subunit alpha 9): Integrin alpha-9
